PNLIPRP2 (Pancreatic lipase-related protein 2, P81139), Cavia porcellus

Lipid metabolism enzyme curated in SwissLipids (SLP:000001439). Curated reactions: 5.

1. H2O + 1,2-didodecanoyl-3-O-[alpha-D-galactosyl-(1->6)-beta-D-galactosyl]-sn-glycerol => H+ + dodecanoyl-3-O-[alpha-D-galactosyl-(1->6)-beta-D-galactosyl]-sn-glycerol + dodecanoate (RHEA:48517)
2. H2O + 1,2-dioctanoyl-3-O-[beta-D-galactosyl-(1->6)-alpha-D-galactosyl]-sn-glycerol => octanoate + H+ + octanoyl-3-O-[alpha-D-galactosyl-(1->6)-beta-D-galactosyl]-sn-glycerol (RHEA:48693)
3. 1,2-dioctanoyl-3-beta-D-galactosyl-sn-glycerol + H2O => 3-(beta-D-galactosyl)monooctanoyl-sn-glycerol + octanoate + H+ (RHEA:48697)
4. H2O + long chain 1,2-diacyl-3-O-beta-D-galactosyl-sn-glycerol => long chain acyl-3-O-beta-D-galactosyl-sn-glycerol + H+ + Fatty acids (RHEA:48701)
5. H2O + long chain 1,2-diacyl-3-O-[beta-D-galactosyl-(1->6)-alpha-D-galactosyl]-sn-glycerol => long chain acyl-3-O-[alpha-D-galactosyl-(1->6)-beta-D-galactosyl]-sn-glycerol + Fatty acids + H+ (RHEA:48709)